Organism: Homo sapiens

Complexes listed under this subunit:
1. [this subunit] x2 [PDB; PDB:6i35, PDB:6i34, PDB:6i33]

Subunit: GLDC